Reaction: 1,2-Diacyl-sn-glycerol(16:0/20:4(5Z,8Z,11Z,14Z)) (MNXM1091516) + 1,2-dihexadecanoyl-sn-glycero-3-phosphoethanolamine (MNXM32178) = Triacylglycerol (16:0/20:4(5Z,8Z,11Z,14Z)/16:0) (MNXM1094179) + 1-hexadecanoyl-sn-glycero-3-phosphoethanolamine (MNXM32511)
Not balanced or not checked.
Compounds:
- 1,2-Diacyl-sn-glycerol(16:0/20:4(5Z,8Z,11Z,14Z)) (MNXM1091516; biggM:12dgr160204n6)
- 1,2-dihexadecanoyl-sn-glycero-3-phosphoethanolamine (MNXM32178; chebi:73005), C37H74NO8P, charge 0, SMILES CCCCCCCCCCCCCCCC(=O)OC[C@H](COP(=O)([O-])OCC[NH3+])OC(=O)CCCCCCCCCCCCCCC
- Triacylglycerol (16:0/20:4(5Z,8Z,11Z,14Z)/16:0) (MNXM1094179; biggM:tag160204n6160)
- 1-hexadecanoyl-sn-glycero-3-phosphoethanolamine (MNXM32511; chebi:73004), C21H44NO7P, charge 0, SMILES CCCCCCCCCCCCCCCC(=O)OC[C@@H](O)COP(=O)([O-])OCC[NH3+]

The same reaction in each source database:
- BiGG: 1-Acyl-sn-glycero-3-phosphoethanolamine (n-C16:0) + Triacylglycerol (16:0/20:4(5Z,8Z,11Z,14Z)/16:0) = Phosphatidylethanolamine (dihexadecanoyl, n-C16:0) + 1,2-Diacyl-sn-glycerol(16:0/20:4(5Z,8Z,11Z,14Z))

Names: Phospholipid: diacylglycerol acyltransferase (16:0/20:4(5Z,8Z,11Z,14Z)/16:0)

Source identifiers: BiGG PLDAGAT_PALM_ARA_PALM_PE_10_c
MetaNetX MNXR161876
